Zpbp2: innate immunity interactions
Curated in InnateDB. Organism: Mus musculus.

- Stat4 interacts with Zpbp2 (transcriptional regulation; Zpbp2 dna). chromatin immunoprecipitation array, CD4-positive helper T cell, PMID 19710469